Enzyme: PHKG1 (phosphorylase kinase catalytic subunit gamma 1)
Organism: Homo sapiens
Source: iPTMnet

Substrates (phosphorylation sites) (4):
- MAPT (microtubule associated protein tau): S179 (HPRD); S204 (HPRD); S237 (HPRD); S262 (HPRD); PMID 19651622, 20068231, 8999860, 10090741, 12387894, 7706316, 9735171, 9771888, 9832145
- PHKG1 (phosphorylase kinase catalytic subunit gamma 1): S31 (HPRD); S82 (HPRD); PMID 7935360
- PYGL (glycogen phosphorylase L): S15 (SIGNOR); PMID 22225877
- PYGM (glycogen phosphorylase, muscle associated): S15 (SIGNOR); PMID 22225877
